Curated chemical-gene interactions, Comparative Toxicogenomics Database
Organism: Rattus norvegicus

Interactions in context:
- the compound binds to and results in decreased activity of HRH3 protein (PMID 17169555)

Compound: diethylamine (MeSH C034281)
